Pathway figure: Schematic model of the Wnt/beta-catenin pathway in Alzheimer disease
Paper: Alzheimer Disease: Crosstalk between the Canonical Wnt/Beta-Catenin Pathway and PPARs Alpha and Gamma. Alexandre Vallée, et al. Front Neurosci. 2016;10:459. PMC5069291, F2
Text mining of the figure suggests these Homo sapiens genes: LRP6, LRP5, APC, GSK3B, CTNNB1, PPARA

Caption: A schematic model of the Wnt/beta-catenin pathway in Alzheimer disease. In AD, the “on state” of canonical Wnt/beta-catenin pathway is interrupted at two potential levels. Firstly, extracellular Aβ activates DKK1 which inhibits the interaction between Wnt and LRP 5/6. Binding of Wnt to Fzd is suppressed and Dsh dissociates from Fzd/Axin and migrates to the cytosol. The recruitment of the destruction complex to the plasma membrane is suppressed. Inactivation of Dsh leads to stimulation of GSK-3β. Thus, APC and AXIN interact with GSK-3β and beta-catenin (Wnt “off state”). Beta-catenin is phosphorylated by GSK-3β. The destruction complex AXIN/APC/GSK-3β is activated and enhances the destruction process of beta-catenin in the proteasome. Secondly, PPAR gamma which is activated by agonists can inhibit the beta-catenin/TCF/LEF complex in the nucleus, thus inhibiting the transcription of Wnt target genes. Amyloid precursor protein (APP) can be cut into various fragments by α, β, and γ secretases. PPAR α activates the transcription of α secretase. Abbreviations APC, adenomatous polyposis coli; Dsh, Disheveled; Fzd, Frizzled; GSK-3β, glycogen synthase kinase-3beta; LRP5/6, low density lipoprotein receptor-related protein 5/6; TCF/LEF, T-cell factor /lymphoid enhancer factor; sAPPα, soluble APPα ectodomain; sAPPβ, soluble APPβ ectodomain; APP, Amyloid precursor protein; α, β, and γ, α, β, and γ secretases; Aβ, amyloid β peptide; DKK1, Dickkopf-related protein1.
